Reaction: ATP + [Isocitrate dehydrogenase (NADP+)] <-> ADP + [Isocitrate dehydrogenase (NADP+)] phosphate (SABIO-RK)

Escherichia coli: [isocitrate dehydrogenase (NADP+)] kinase (EC 2.7.11.5), icd (P08200), aceK (P11071). Source: Bacillus subtilis isocitrate dehydrogenase. A substrate analogue for Escherichia coli isocitrate dehydrogenase kinase/phosphatase (PMID 11751849).
  ATP + [Isocitrate dehydrogenase (NADP+)] + [Isocitrate dehydrogenase (NADP+)] => [Isocitrate dehydrogenase (NADP+)] phosphate + ADP; recombinant; pH 7.5, 37 °C; concentration(ATP) 0.001 M, Km([Isocitrate dehydrogenase (NADP+)]) 7.8e-07 ± 4e-08 M, Vmax 1.775e-06 ± 1.217e-07 mol s^-1 g^-1, concentration(unknown compound) 0.000168 mg/ml
Escherichia coli: [isocitrate dehydrogenase (NADP+)] kinase (EC 2.7.11.5), aceK (P11071), icd (P39126). Source: Bacillus subtilis isocitrate dehydrogenase. A substrate analogue for Escherichia coli isocitrate dehydrogenase kinase/phosphatase (PMID 11751849).
  [Isocitrate dehydrogenase (NADP+)] + [Isocitrate dehydrogenase (NADP+)] + ATP => ADP + [Isocitrate dehydrogenase (NADP+)] phosphate; recombinant; pH 7.5, 37 °C; concentration(unknown compound) 0.00084 mg/ml, Km([Isocitrate dehydrogenase (NADP+)]) 5.82e-05 ± 5.2e-06 M, concentration(ATP) 0.001 M, Vmax 9.05e-06 ± 8.667e-07 mol s^-1 g^-1